# Osteopetrosis with renal tubular acidosis
KEGG disease H00241
Also called: Renal tubular acidosis type 3
Category: Urinary system disease

Renal tubular acidosis (RTA) is characterized by metabolic acidosis, a severe disturbance of extracellular pH homeostasis, due to renal impaired acid excretion. RTA type 3 is a mixed type that shares the features of both proximal and distal lesions, with impaired proximal bicarbonate reabsorption coupled with an inability to acidify the urine maximally despite severe degrees of systemic acidemia. The condition is due to an inherited deficiency of carbonic anhydrase II (CAII) caused by a recessive mutation in the CA2 gene on chromosome 8q22.

Genes
CA2 (carbonic anhydrase 2)

Pathways
Proximal tubule bicarbonate reclamation (hsa04964)
Collecting duct acid secretion (hsa04966)
Bile secretion (hsa04976)

Drugs
Sodium bicarbonate

Parent group
Renal tubular acidosis

Classification
Human diseases in ICD-11 classification > 16 Diseases of the genitourinary system > Diseases of the urinary system > GB90  Certain specified disorders of kidney or ureter

Cross-references
ICD-11: GB90.44
MeSH: C536058
OMIM: 259730

References
Rodriguez-Soriano J. New insights into the pathogenesis of renal tubular acidosis--from functional to molecular studies. Pediatr Nephrol 14:1121-36 (2000) doi:10.1007/s004670000407
Fry AC and Karet FE. Inherited renal acidoses. Physiology (Bethesda) 22:202-11 (2007) doi:10.1152/physiol.00044.2006
Rodriguez Soriano J. Renal tubular acidosis: the clinical entity. J Am Soc Nephrol 13:2160-70 (2002) PMID:12138150 [CA2]
Borthwick KJ et al. A phenocopy of CAII deficiency: a novel genetic explanation for inherited infantile osteopetrosis with distal renal tubular acidosis. J Med Genet 40:115-21 (2003) PMID:12566520 [CA2]
